Novel contributors to B cell activation during inflammatory CNS demyelination; An oNGOing process
Novel contributors to B cell activation during inflammatory CNS demyelination; An oNGOing process. Olympia Damianidou, et al. Int J Med Sci. 2022;19(1):164-174. PMC8692119, F1

BAFF and BAFF-R signaling pathways. In the presence of BAFF, TRAF3 is intracellularly recruited to BAFF-R allowing NIK to activate the non-canonical NF-KB2 pathway which results in p52/RelB nuclear translocation and activation of cell survival genes. Another pathway activated after BAFF/BAFF-R binding is the canonical that upregulates the expression of various genes, such as NF-KB. Apart from these, PI3K pathway, which shares molecules with the BCR signaling, is additionally activated. Furthermore, it has been shown recently that BAFF interacts with NgR1 and NgR3, promoting B cell proliferation and maturation. Lastly, TACI and BCMA can also bind with BAFF and APRIL firing signals that promote antigen presentation and cell survival.

Text mining of the figure suggests these Homo sapiens genes: RELA, TRAF2, RELB, ICOS, CD19, BCR, MTOR, GSK3B
